Organism: Homo sapiens

Regulation collected from pathway and interaction resources:
CDK4 (Cyclin-dependent kinase 4) acts on [this gene product] [BioGRID, HINT, HPRD, IntAct, Lit-BM-17, PhosphoPoint, SPIKE; PMID 9150368, 17353931, 21675959, 21871133, 27339980, 32707033, 33961781, 8666233, 8703009, 24189400, 25036637, 26186194, 17145710]
CSNK2A1 (Casein kinase II subunit alpha) activates [this gene product] [HINT, HPRD, HPRD-phos, PhosphoNetworks, PhosphoPoint, PhosphoSite, SIGNOR, iPTMnet, phosphoELM; PMID 16335536, 35271311, 12930845, 15082798, 19413330, 20068231, 18566753, 18922470, 26755559, 27105117]
CHUK (Inhibitor of nuclear factor kappa-B kinase subunit alpha) acts on [this gene product] [CancerCellMap, HINT, HPRD, InnateDB, IntAct, Macrophage, NetPath, PhosphoPoint, SPIKE, Wang; PMID 11864612, 14743216, 21903422, 32707033, 33961781, 35271311, 16970925, 17072322, 17145710]
IKBKB (Inhibitor of nuclear factor kappa-B kinase subunit beta) acts on [this gene product] [HINT, HPRD, InnateDB, IntAct, Macrophage, NetPath, PhosphoPoint, SPIKE, Wang; PMID 11864612, 14743216, 21903422, 26496610, 33961781, 35271311, 16970925, 17072322, 17145710]
STK11 (Serine/threonine-protein kinase STK11) acts on [this gene product] [HINT, HPRD, IntAct, Lit-BM-17, PhosphoPoint; PMID 12489981, 14676191, 20562859, 32707033, 33961781, 34591612, 25036637, 14668798, 21860411]
AKT1 (RAC-alpha serine/threonine-protein kinase) acts on [this gene product] [BioGRID, HINT, IntAct, PhosphoPoint, SPIKE; PMID 24869908, 12176997, 22504172, 34591612, 17145710]
CDK6 (Cyclin-dependent kinase 6) acts on [this gene product] [HINT, HPRD, IntAct, Lit-BM-17, PhosphoPoint, SPIKE; PMID 33961781, 8666233, 9150368, 25036637, 17145710]
CSNK2A2 (Casein kinase II subunit alpha') activates [this gene product] [HINT, HPRD, HPRD-phos, PhosphoPoint, PhosphoSite, SIGNOR, iPTMnet, phosphoELM; PMID 12930845, 35271311, 15082798, 19413330, 20068231]
IKBKE (Inhibitor of nuclear factor kappa-B kinase subunit epsilon) acts on [this gene product] [CancerCellMap, HINT, HPRD, IntAct, Lit-BM-17, NetPath, PhosphoPoint, SPIKE, Wang; PMID 14743216, 17353931, 21903422, 25036637, 17145710]
MAP3K14 (Mitogen-activated protein kinase kinase kinase 14) acts on [this gene product] [CancerCellMap, HINT, HPRD, IntAct, Lit-BM-17, NetPath, PhosphoPoint, SPIKE, Wang; PMID 14743216, 30833792, 32707033, 25036637, 17145710]
MAP3K7 (Mitogen-activated protein kinase kinase kinase 7) acts on [this gene product] [HINT, IntAct, NetPath, PhosphoPoint, SPIKE, Wang; PMID 32707033, 33961781, 14743216, 31980649, 17145710]
AKT3 (RAC-gamma serine/threonine-protein kinase) acts on [this gene product] [HINT, IntAct, Lit-BM-17, PhosphoPoint, SPIKE; PMID 12176997, 33961781, 25036637, 17145710]
EIF2AK1 (Eukaryotic translation initiation factor 2-alpha kinase 1) acts on [this gene product] [HINT, HPRD, PhosphoPoint, SPIKE; PMID 11036079, 32707033, 33961781, 17145710]
PPP5C (Serine/threonine-protein phosphatase 5) inhibits [this gene product] [DEPOD, HINT, IntAct, SIGNOR; PMID 18922470, 21360678, 28330616, 29141220]
YES1 (Tyrosine-protein kinase Yes) acts on [this gene product] [HINT, IntAct, PhosphoSite, REACH, iPTMnet; PMID 33961781, 25036637, 22727666, 28784328]
RIPK3 (Receptor-interacting serine/threonine-protein kinase 3) acts on [this gene product] [InnateDB, PhosphoPoint, SPIKE; PMID 21903422, 14743216, 17145710]
CDK5 (Cyclin-dependent kinase 5) acts on [this gene product] [HINT, HPRD, PhosphoPoint; PMID 33961781, 9150368]
ERBB2 (Receptor tyrosine-protein kinase erbB-2) acts on [this gene product] [IntAct, Lit-BM-17, PhosphoPoint; PMID 25036637, 24189400]
MAP3K1 (Mitogen-activated protein kinase kinase kinase 1) acts on [this gene product] [NetPath, PhosphoPoint, SPIKE, Wang; PMID 14743216, 17145710]
MAP3K3 (Mitogen-activated protein kinase kinase kinase 3) acts on [this gene product] [CancerCellMap, HPRD, NetPath, PhosphoPoint, SPIKE, Wang; PMID 14743216, 17145710]
TBK1 (Serine/threonine-protein kinase TBK1) acts on [this gene product] [CancerCellMap, HPRD, NetPath, PhosphoPoint, SPIKE, Wang; PMID 14743216, 17145710]
ULK1 (Serine/threonine-protein kinase ULK1) acts on [this gene product] [PhosphoSite, RLIMS-P, Sparser; PMID 28073914, 29343704]
AKT2 (RAC-beta serine/threonine-protein kinase) acts on [this gene product] [PhosphoPoint, SPIKE; PMID 17145710]
CDK2 (Cyclin-dependent kinase 2) acts on [this gene product] [HPRD, PhosphoPoint; PMID 9150368]
CDK3 (Cyclin-dependent kinase 3) acts on [this gene product] [HPRD, PhosphoPoint; PMID 9150368]
PRKACA (cAMP-dependent protein kinase catalytic subunit alpha) acts on [this gene product] [PhosphoSite; PMID 30068645]
Transcription factors without a cited paper, each regulates transcription of [this gene product]: ETS1 [PAZAR, RegNetwork, TRED, DoRothEA confidence A]
Phosphorylation at Tyr4 by YES1 [PhosphoSite, REACH; PMID 28784328]
Dephosphorylation at Ser13 by PPP5C [DEPOD, SIGNOR; PMID 18922470]
Phosphorylation at Ser13 by CSNK2A1 [HPRD, KEA, PhosphoNetworks, PhosphoSite, SIGNOR, phosphoELM; PMID 12930845, 15082798, 19413330, 20068231]; CSNK2A2 [HPRD, KEA, PhosphoSite, SIGNOR, phosphoELM; PMID 12930845, 15082798, 19413330, 20068231]; PPP5C [SIGNOR; PMID 18922470]
Phosphorylation at Ser97 by PRKACA [PhosphoSite]
Phosphorylation at Tyr298 by YES1 [PhosphoSite, REACH; PMID 28784328]
Phosphorylation at Ser339 by ULK1 [PhosphoSite, RLIMS-P, Sparser; PMID 28073914, 29343704]
Binding partners, no direction known: AMHR2 [HINT, IntAct; PMID 33961781, 25036637]; AR [CancerCellMap, Cui2007, HPRD, NetPath, SPIKE, Wang; PMID 11085988, 16713569]; ATG101 [SPIKE; PMID 20562859]; AURKB [HINT, IntAct, Lit-BM-17; PMID 29568061, 32707033, 33961781, 35271311, 25036637, 26186194]; CAMK2A [HuRI, IntAct; PMID 32296183]; [this gene product] [CancerCellMap, HINT, Lit-BM-17, NetPath; PMID 11864612, 11916974, 21675959, 24189400]; CDC37L1 [HINT, HPRD; PMID 15850399]; CDK13 [HINT, Lit-BM-17; PMID 32707033, 25036637, 26186194]; CDK9 [HINT, IntAct, Lit-BM-17; PMID 32707033, 33961781, 35271311, 25036637, 23455922, 24189400, 26186194]; CSNK2A1+CSNK2B [SPIKE; PMID 12396231]; DNAJB1 [HINT, IntAct, Lit-BM-17; PMID 35271311, 21163940, 25036637]; EGFR [HINT, IntAct, Lit-BM-17; PMID 24189400, 25036637, 12471035, 23956138]; FER [HINT, IntAct, Lit-BM-17; PMID 32707033, 33961781, 25036637]; FGFR3 [HINT, IntAct, Lit-BM-17; PMID 33961781, 25036637, 21487019]; FYN [HINT, IntAct; PMID 32707033, 33961781, 25036637]; HSP90AA1 [BioGRID, CancerCellMap, HINT, HPRD, InnateDB, IntAct, Lit-BM-17, Macrophage, NetPath, SPIKE, Wang; PMID 12930845, 14718169, 9685350, 11864612, 12176997, 15647277, 19073599, 21360678, 21871133, 22504172, 26496610, 33961781, 16611982, 25036637, 11413142, 15001580, 19875381, 20159553, 22315411, 22729780, 22939624, 24189400, 24462205, 26804907, 15371334, 17072322, 17145710]; HSP90AB1 [HINT, IntAct, Lit-BM-17, SPIKE; PMID 11036079, 26496610, 27339980, 33961781, 36055235, 36446791, 37069154, 22939624, 23428871, 24189400, 25036637, 17145710]; IKBKG [HINT, HPRD, InnateDB, IntAct, Macrophage, NetPath, SPIKE, Wang; PMID 11864612, 14743216, 24618592, 26496610, 33961781, 16970925, 17072322, 17145710]; IRAK1 [HINT, InnateDB; PMID 15647277, 32707033]; KSR2 [HINT, IntAct, Lit-BM-17; PMID 27086506, 32707033, 25036637]; LIMK2 [HINT, IntAct; PMID 32707033, 35271311, 25036637]; LRRK2 [HINT, IntAct; PMID 18367605, 20642453, 22612223, 23075850, 16321986]; NR2C2 [CancerCellMap, HPRD; PMID 14743216]; PDIK1L [HINT, IntAct; PMID 32707033, 33961781, 25036637]; PRKAA1 [Lit-BM-17, SPIKE; PMID 16306228, 25036637, 17145710]; PSKH2 [HINT, IntAct, Lit-BM-17; PMID 32707033, 33961781, 25036637, 26186194]; RAF1 [HINT, IntAct, Lit-BM-17; PMID 16156789, 16611982, 32707033, 33961781, 36055235, 37045861, 37069154, 38431713, 25036637, 17979178, 24189400]; RPS6KA1 [HINT, IntAct; PMID 33961781, 35271311]; SQSTM1 [HINT, HuRI, IntAct, Lit-BM-17; PMID 20562859, 21900206, 32296183, 24189400]; SRC [BioGRID, HINT, IntAct; PMID 11085988, 32707033, 33961781, 31980649]
Binding partners, no direction known: STK32A [HINT, HuRI; PMID 32707033]; STK38L [HINT, IntAct, Lit-BM-17; PMID 24366813, 30108113, 25036637]; TSSK6 [HINT, IntAct; PMID 32707033, 33961781, 25036637]; ULK2 [SPIKE; PMID 20562859]; ULK3 [HINT, Lit-BM-17; PMID 32707033, 25036637, 26186194]

Intercellular roles and location: adhesion, cell adhesion, intracellular, plasma membrane
NetPath pathways: Androgen receptor (AR); Tumor necrosis factor (TNF) alpha

Target: CDC37
Identifier: Q16543
Protein name: Hsp90 co-chaperone Cdc37